Acetaminophen
Oncorhynchus mykiss, Comparative Toxicogenomics Database, MeSH D000082

Acetaminophen results in increased activity of protein:
- GPT (PMID 19267363)

Interactions in context:
- Acetylcysteine inhibits the reaction [Acetaminophen results in increased activity of GPT protein] (PMID 19267363)
- [Cimetidine co-treated with Silybin] inhibits the reaction [Acetaminophen results in increased activity of GPT protein] (PMID 19267363)
- Cimetidine inhibits the reaction [Acetaminophen results in increased activity of GPT protein] (PMID 19267363)
- Silybin inhibits the reaction [Acetaminophen results in increased activity of GPT protein] (PMID 19267363)
- Acetaminophen inhibits the reaction [POMC protein results in increased abundance of Hydrocortisone] (PMID 16551645)

Effects on cell and tissue processes:
- Acetaminophen results in increased L-aspartate:2-oxoglutarate aminotransferase activity, in Serum (PMID 19267363)
- Acetylcysteine inhibits the reaction [Acetaminophen results in increased L-aspartate:2-oxoglutarate aminotransferase activity], in Serum (PMID 19267363)
- Cimetidine inhibits the reaction [Acetaminophen results in increased L-aspartate:2-oxoglutarate aminotransferase activity], in Serum (PMID 19267363)
- [Silybin co-treated with Cimetidine] inhibits the reaction [Acetaminophen results in increased L-aspartate:2-oxoglutarate aminotransferase activity], in Serum (PMID 19267363)
- Silybin inhibits the reaction [Acetaminophen results in increased L-aspartate:2-oxoglutarate aminotransferase activity], in Serum (PMID 19267363)
- Acetaminophen results in increased leukocyte migration involved in inflammatory response, in Liver (PMID 19267363)
- Acetylcysteine inhibits the reaction [Acetaminophen results in increased leukocyte migration involved in inflammatory response], in Liver (PMID 19267363)
- Cimetidine inhibits the reaction [Acetaminophen results in increased leukocyte migration involved in inflammatory response], in Liver (PMID 19267363)
- [Silybin co-treated with Cimetidine] inhibits the reaction [Acetaminophen results in increased leukocyte migration involved in inflammatory response], in Liver (PMID 19267363)
- Silybin inhibits the reaction [Acetaminophen results in increased leukocyte migration involved in inflammatory response], in Liver (PMID 19267363)
- Acetaminophen results in increased lipoprotein biosynthetic process, in Serum (PMID 19267363)
- Acetylcysteine inhibits the reaction [Acetaminophen results in increased lipoprotein biosynthetic process], in Serum (PMID 19267363)
- Cimetidine inhibits the reaction [Acetaminophen results in increased lipoprotein biosynthetic process], in Serum (PMID 19267363)
- [Silybin co-treated with Acetaminophen] results in increased lipoprotein biosynthetic process, in Serum (PMID 19267363)
- [Silybin co-treated with Cimetidine] inhibits the reaction [Acetaminophen results in increased lipoprotein biosynthetic process], in Serum (PMID 19267363)
- Acetaminophen results in increased necrotic cell death, in Liver (PMID 19267363)
- Acetylcysteine inhibits the reaction [Acetaminophen results in increased necrotic cell death], in Liver (PMID 19267363)
- Cimetidine inhibits the reaction [Acetaminophen results in increased necrotic cell death], in Liver (PMID 19267363)
- [Silybin co-treated with Cimetidine] inhibits the reaction [Acetaminophen results in increased necrotic cell death], in Liver (PMID 19267363)
- Silybin inhibits the reaction [Acetaminophen results in increased necrotic cell death], in Liver (PMID 19267363)
